Possible Homo sapiens genes, matched automatically to the figure's text: VHL, EPO, VEGFC, PDGFRA

Caption: Angiogenesis-related regulatory factor signaling pathway
Paper: Angiogenesis and EMT regulators in the tumor microenvironment in lung cancer and immunotherapy. Taotao Yan, et al. Front Immunol. 2024;15(NA). PMC11682976, F1
Pathway figure: Angiogenesis and EMT regulators in the tumor microenvironment in lung cancer and immunotherapy
